Regulation of PD-L1 expression in response to DNA damage in cancer cells
Novel Approaches to Improve the Efficacy of Immuno-Radiotherapy. Maxim Shevtsov, et al. Front Oncol. 2019;9:156. PMC6433964, Figure 2

Regulation of PD-L1 expression in response to DNA damage in cancer cells. As per the DNA damage response pathway, DNA damage induced by IR or chemotherapeutic regents activates ATM/ATR/Chk1 signals, followed by the STAT-IRF pathway. In this pathway, STAT1/3-IRF1 appears to play an important role in PD-L1 upregulation after DNA damage. Alternatively, PD-L1 expression is regulated by the neoantigen pathway in the context of DNA damage and repair in cancer cells. Levels of mutation burden are associated with MSI. Mutation burdens and MSI are augmented by the defect of mismatch repair, chromatin remodeling, or abnormal DNA replication. Neoantigens presented by MHC class I, which is recognized by T cell receptors, activate T cells, followed by the release of IFNγ. IFNγ stimulates the STAT-IRF pathway via the IFNγ receptor (IFNGR) and upregulates PD-L1 expression in cancer cells. Another novel pathway, the cGAS/STING pathway, may also be involved in the activation of the IFN-STAT/IRF-PD-L1 pathway. Cytosolic DNA fragments induced by DNA damage activate the cGAS/STING pathway. Activation of the cGAS/STING pathway induces IFN type I (IFNα and IFNβ), which is incorporated into cancer cells via the IFNα/β receptor (IFNAR). IFNα/β-dependent signaling also activates the STAT-IRF pathway, resulting in PD-L1 upregulation.

Possible Homo sapiens genes, matched automatically to the figure's text: CGAS, ATM, ATR
